Pathway: pentose phosphate pathway
Organism: Salmonella agona (strain SL483)

Class: Carbohydrate degradation

Sub-pathway: D-ribulose 5-phosphate from D-glucose 6-phosphate (oxidative stage)
Step 2 of 3: 6-phosphogluconolactonase, gene pgl (SeAg_B0821), UniProt B5F063, EC 3.1.1.31
  6-phospho-D-glucono-1,5-lactone + H2O = 6-phospho-D-gluconate + H(+) [RHEA:12556]
  Evidence for the pathway: by sequence model
